Protoporphyrin-IX biosynthesis in Mannheimia haemolytica (Pasteurella haemolytica)

Class: Porphyrin-containing compound metabolism

Sub-pathway: protoporphyrinogen-IX from coproporphyrinogen-III (AdoMet route)
Step 1 of 1: Oxygen-independent coproporphyrinogen III oxidase, gene hemN, UniProt P95506, EC 1.3.98.3
  coproporphyrinogen III + 2 S-adenosyl-L-methionine = protoporphyrinogen IX + 2 5'-deoxyadenosine + 2 L-methionine + 2 CO2 [RHEA:15425]
  Cofactors: [4Fe-4S] cluster
  Location: Cytoplasm
  Function: Involved in the heme biosynthesis. Catalyzes the anaerobic oxidative decarboxylation of propionate groups of rings A and B of coproporphyrinogen III to yield the vinyl groups in protoporphyrinogen IX.
